ACAT2 (acetyl-CoA acetyltransferase 2)
Signalling relations curated in SPIKE. Organism: Homo sapiens.

- Upstream: HNF1B regulates (effect not stated) ACAT2 by transcription regulation [Pramfalk 2005, PMID 15961790]
- Interacts with: GNAS (Y2H) [PMID 17145710, 17353931]; TRAF6 (Y2H) [PMID 17145710]; EIF1B (Y2H) [PMID 17145710]; ATG5 (Y2H) [PMID 17145710]; PRKAB1 (Y2H) [PMID 17145710]; TNIK (Y2H) [PMID 17145710]; MCC (Y2H) [PMID 17145710]; CCNA1 (Y2H) [PMID 17145710]; FTSJ1 (Y2H) [PMID 17145710]; HLA-B (Y2H) [PMID 17145710]; VDAC1 (Y2H) [PMID 17145710]